SUMF2 (sulfatase modifying factor 2)
Signalling relations curated in SPIKE. Organism: Homo sapiens.

Interacts with: ZFYVE9 (IP) [PMID 15231748, 16189514]; FBXW7 (IP) [PMID 16169070]; H2AX (IP) [PMID 20000738]